Complex: ITGA4-PXN-GIT1 complex
Species: Homo sapiens
Database: CORUM
Functions: cell migration
Cell line: Jurkat cells
Purification: affinity chromatography technology
Reference: PMID 15793570

Subunits (3):
- ITGA4 (integrin subunit alpha 4): Integrin alpha-4
- GIT1 (GIT ArfGAP 1): ARF GTPase-activating protein GIT1
- PXN (paxillin): Paxillin
